Pathway figure: Model for CFTR-mediated regulation of the airway glucose barrier
Paper: Insulin signaling via the PI3-kinase/Akt pathway regulates airway glucose uptake and barrier function in a CFTR-dependent manner. Samuel A. Molina, et al. Am J Physiol Lung Cell Mol Physiol. 2017 May 1;312(5):L688-L702. PMC5451595, F9

Caption: Model for CFTR-mediated regulation of the airway glucose barrier. A: in normal airway epithelia without insulin stimulation, nutrients like glucose (red) slowly traverse the tight junction-regulated paracellular pathway (purple) while constitutive glucose transporters (blue) mediate baseline glucose metabolism and clearance from the paracellular space. Activity of CFTR (green) is normal, whereas Glut4 transporter (yellow) is stored in GSVs near the apical plasma membrane. B: airway epithelia stimulated with insulin decrease the rate of paracellular flux while simultaneously reducing the amount of glucose in the apical space through the activity of translocated Glut4 in the apical plasma membrane. C: in cystic fibrosis airway epithelia, the paracellular route is less stringent (dashed purple box) compared with normal epithelia. This results in more glucose being transported through the tight junction-mediated barrier, where the constitutive glucose transporters act to reduce the amount of glucose in the apical space. CFTR activity is reduced, effectively changing the fluid and ion balance of CF airway epithelia. D: in CF epithelia, insulin fails to activate GSV translocation, effectively reducing insulin-stimulated Glut4 activity while simultaneously allowing small molecules <10 kDa through the paracellular barrier, effectively allowing nutrient accumulation in the apical space.
